Ectodermal dysplasia
KEGG disease H02456
Category: Congenital malformation

Ectodermal dysplasias (ECTD) are a heterogeneous group of disorders characterized by a deficiency of ectodermally derived tissues, including hair, skin, teeth, and sweat glands. These conditions feature various combinations which demarcate the various subtypes.

## Genes
- (ECTD14) TSPEAR (thrombospondin type laminin G domain and EAR repeats)
- (EDFAOB) RHOA (ras homolog family member A)
- (CLPED1) NECTIN1 (nectin cell adhesion molecule 1)

## Pathways
- IGSF CAM signaling (hsa04517)
- Cadherin signaling (hsa04519)

## Networks
- IgSF CAM signaling (nt06546)
- Cadherin signaling (nt06549)

## Subgroups
- Hypohidrotic ectodermal dysplasia (ECTD1/10/11/12)
- Ectodermal dysplasia, Clouston type (ECTD2)
- Witkop syndrome (ECTD3)
- Ectodermal dysplasia, hair-nail type (ECTD4/7/9/13)
- Ectodermal dysplasia with facial dysmorphism and acral, ocular, and brain anomalies (EDFAOB)
- Cleft lip/palate-ectodermal dysplasia syndrome (CLPED1)

## Classification
- Human diseases in ICD-11 classification > 20 Developmental anomalies > Multiple developmental anomalies or syndromes > LD27  Syndromes with skin or mucosal anomalies as a major feature
- Pathway-based classification of diseases > Cellular processes > nt06546  IgSF CAM signaling
- Pathway-based classification of diseases > Cellular processes > nt06549  Cadherin signaling

## Cross-references
- ICD-11: LD27.02
- MeSH: D004476
- OMIM: 618180 618727 225060

## References
- Yildirim M et al. Ectodermal dysplasia: otolaryngologic evaluation of 23 cases. Ear Nose Throat J 91:E28-33 (2012) doi:10.1177/014556131209100221
- Peled A et al. Mutations in TSPEAR, Encoding a Regulator of Notch Signaling, Affect Tooth and Hair Follicle Morphogenesis. PLoS Genet 12:e1006369 (2016) PMID:27736875 [ECTD14]
- Vabres P et al. Postzygotic inactivating mutations of RHOA cause a mosaic neuroectodermal syndrome. Nat Genet 51:1438-1441 (2019) PMID:31570889 [EDFAOB]
- Suzuki K et al. Mutations of PVRL1, encoding a cell-cell adhesion molecule/herpesvirus receptor, in cleft lip/palate-ectodermal dysplasia. Nat Genet 25:427-30 (2000) PMID:10932188 [CLPED1]
